Regulon: HrcA regulon
Organism: Nocardioides sp. JS614
Source: RegPrecise 3
Regulator type: Transcription factor
Regulation mode: repressor
Size: 7 genes in 4 operons
Method: comparative genomics reconstruction; positions are relative to the first gene's start codon
Biological process: Heat shock response
Effector: Heat shock
Regulator family: HrcA
Regulator locus tag: Noca_1903
Regulog: HrcA - Frankineae/Propionibacterineae/Pseudonocardiaceae

Regulated operons:
Operon groS-groL
  Sites: CTGGCACTCAGTTGGCGAGAGTGCTAG at -168 (score 6.5); TTGGCACTCTCCACCGGAGTGTGCCAG at -133 (score 6.8)
  groS (Noca_3647): Heat shock protein 60 family co-chaperone GroES
  groL (Noca_3646): Heat shock protein 60 family chaperone GroEL
Operon COG2331
  Site: TTGGCACTCGTCAGGGCCGAGTGCCAG at -76 (score 6.7)
  COG2331 (Noca_0787): Conserved hypothetical protein
Operon hrcA-dnaJ-rsmE
  Site: TTGGCACTCAGGACTTTCGAGTGCCAG at -73 (score 6.6)
  hrcA (Noca_1903): Heat shock response transcriptional regulator HrcA, HrcA family
  dnaJ (Noca_1904): Chaperone protein DnaJ
  rsmE (Noca_1905): 16S ribosomal RNA methyltransferase
Operon groL2
  Sites: CTTGCACTCTCAGGGGTCGAGTGCTAA at -195 (score 6.7); CTGGCACTCTCCCCCGGAGAGTGACAA at -160 (score 6.8)
  groL2 (Noca_3982): Heat shock protein 60 family chaperone GroEL
